# Damage-control phosphatase ARMT1 (gene ARMT1, UniProt Q9H993, HMDBP13119); also called Acidic residue methyltransferase 1, Protein-glutamate O-methyltransferase, Sugar phosphate phosphatase ARMT1

Organism: Homo sapiens
EC: 3.1.3.-, 2.1.1.-
Specific function: Metal-dependent phosphatase that shows phosphatase activity against several substrates, including fructose-1-phosphate and fructose-6-phosphate (By similarity). Its preference for fructose-1-phosphate, a strong glycating agent that causes DNA damage rather than a canonical yeast metabolite, suggests a damage-control function in hexose phosphate metabolism (By similarity). Has also been shown to have O-methyltransferase activity that methylates glutamate residues of target proteins to form gamma-glutamyl methyl ester residues (PubMed:25732820). Possibly methylates PCNA, suggesting it is involved in the DNA damage response (PubMed:25732820).
Domains: DUF89 (PF01937)

## Gene Ontology
Biological process: methylation; response to DNA damage stimulus; regulation of response to DNA damage stimulus
Molecular function: metal ion binding; enzyme binding; phosphatase activity; S-adenosylmethionine-dependent methyltransferase activity; fructose 6-phosphate aldolase activity; fructose-1-phosphatase activity; protein carboxyl O-methyltransferase activity; protein-glutamate O-methyltransferase activity

## References
PMID 14574404, PMID 14702039, PMID 15489334, PMID 19608861, PMID 19413330, PMID 17974005, PMID 22814378, PMID 21269460, PMID 24275569, PMID 25732820, PMID 27322068